Organism: Homo sapiens
Source: DIANA-TarBase

Experimentally supported targets (70):
- ABITRAM (actin binding transcription modulator)
- AHNAK (AHNAK nucleoprotein)
- AP2B1 (adaptor related protein complex 2 subunit beta 1)
- ARFGEF2 (ARF guanine nucleotide exchange factor 2)
- ARMCX3 (armadillo repeat containing X-linked 3)
- ATP13A3 (ATPase 13A3)
- ATP5F1EP2 (ATP synthase F1 subunit epsilon pseudogene 2)
- BTG1 (BTG anti-proliferation factor 1)
- CAVIN1 (caveolae associated protein 1)
- CBLB (Cbl proto-oncogene B)
- CCN2 (cellular communication network factor 2)
- CDCP1 (CUB domain containing protein 1)
- CLIP1 (CAP-Gly domain containing linker protein 1)
- COL1A1 (collagen type I alpha 1 chain)
- COL6A1 (collagen type VI alpha 1 chain)
- CPA3 (carboxypeptidase A3)
- CRADD (CARD and death domain containing adaptor protein)
- DCBLD2 (discoidin, CUB and LCCL domain containing 2)
- DDX39A (DExD-box helicase 39A)
- DEK (DEK proto-oncogene)
- DHX8 (DEAH-box helicase 8)
- DICER1 (dicer 1, ribonuclease III)
- DMXL2 (Dmx like 2)
- DUSP5 (dual specificity phosphatase 5)
- EFR3A (EFR3 homolog A)
- EIF3A (eukaryotic translation initiation factor 3 subunit A)
- EXOSC6 (exosome component 6)
- FERMT2 (FERM domain containing kindlin 2)
- GART (phosphoribosylglycinamide formyltransferase, phosphoribosylglycinamide synthetase, phosphoribosylaminoimidazole synthetase)
- GREM1 (gremlin 1, DAN family BMP antagonist)
- HSPA5 (heat shock protein family A (Hsp70) member 5)
- IPO5 (importin 5)
- IRF2 (interferon regulatory factor 2)
- KDELR2 (KDEL endoplasmic reticulum protein retention receptor 2)
- MKI67 (marker of proliferation Ki-67)
- MOAP1 (modulator of apoptosis 1)
- MTHFD1L (methylenetetrahydrofolate dehydrogenase (NADP+ dependent) 1 like)
- NCOA4 (nuclear receptor coactivator 4)
- NUP155 (nucleoporin 155)
- OGFOD1 (2-oxoglutarate and iron dependent oxygenase domain containing 1)
- PHF3 (PHD finger protein 3)
- PHLDA1 (pleckstrin homology like domain family A member 1)
- PSAT1 (phosphoserine aminotransferase 1)
- RPL27A (ribosomal protein L27a)
- RSRC2 (arginine and serine rich coiled-coil 2)
- SDCBP (syndecan binding protein)
- SEC24A (SEC24 homolog A, COPII component)
- SLC38A2 (solute carrier family 38 member 2)
- SLC4A1AP (solute carrier family 4 member 1 adaptor protein)
- SLC4A7 (solute carrier family 4 member 7)
- SLF2 (SMC5/6 complex localization factor 2)
- SLTM (SAFB like transcription modulator)
- SOCS5 (suppressor of cytokine signaling 5)
- SOD2 (superoxide dismutase 2)
- SSH1 (slingshot protein phosphatase 1)
- STAG1 (STAG1 cohesin complex component)
- TLE3 (TLE family member 3, transcriptional corepressor)
- TNC (tenascin C)
- TNPO1 (transportin 1)
- TNRC6B (trinucleotide repeat containing adaptor 6B)
- UBXN4 (UBX domain protein 4)
- UHRF2 (ubiquitin like with PHD and ring finger domains 2)
- UTP20 (UTP20 small subunit processome component)
- UTRN (utrophin)
- VMA21 (vacuolar ATPase assembly factor VMA21)
- WNK1 (WNK lysine deficient protein kinase 1)
- YAP1 (Yes1 associated transcriptional regulator)
- YEATS2 (YEATS domain containing 2)
- ZBTB24 (zinc finger and BTB domain containing 24)
- ZNF331 (zinc finger protein 331)

microRNA: hsa-miR-498
